Organism: Homo sapiens

Receptors in cell-cell communication lists:
1. IL10RA (Interleukin-10 receptor subunit alpha): listed by Baccin 2019 (via LIANA), CellCall (via LIANA), CellTalkDB, ConnectomeDB2025, EMBRACE (via LIANA), Guide to Pharmacology (via LIANA), Kirouac 2010 (via LIANA), LRdb, NicheNet v1, NicheNet v2, OmniPath ligrecextra, Pavlicev 2017, Qiao 2014, Ramilowski 2015, Raredon 2019, connectomeDB2020, iTALK; secreted ligand; literature supported; stimulation; cytokine; Interleukins; PMID 12974481, 11485736, 8248239, 8897595, 11717514, 10231374, 7759550, 11591769, 9568901, 15837194, 26260587, 21071413, 20462497, 10788470, 12513909, 19161426, 8120391, 17208301, 10347215, 33737461, 17145710, 23331499
2. IL10RB (Interleukin-10 receptor subunit beta): listed by CellCall (via LIANA), CellTalkDB, ConnectomeDB2025, Guide to Pharmacology (via LIANA), LRdb, NicheNet v1, NicheNet v2, OmniPath ligrecextra, Pavlicev 2017, Qiao 2014, Ramilowski 2015, Raredon 2019, connectomeDB2020, iTALK; secreted ligand; literature supported; stimulation; cytokine; Interleukins; PMID 12974481, 11485736, 9312047, 20462497, 12513909, 17208301, 10347215, 33737461, 11035029, 23331499
3. IL10RA+IL10RB: listed by CellCall (via LIANA), CellChatDB (via LIANA), CellChatDB v2, CellPhoneDB (via LIANA), CellPhoneDB v5, Cellinker (via LIANA), ICELLNET (via LIANA), ICELLNET v2, LIANA consensus, OmniPath ligrecextra; [this ligand] signalling; secreted signaling; KEGG: hsa04060; Signaling by Interleukin; ligand-receptor; Cytokine: type 2; PMID 10347215, 15032600, 12974481, 10231374, 8248239, 11485736, 7759550, 9312047, 8897595, 11717514
4. SIRPG (Signal-regulatory protein gamma): listed by LRdb, OmniPath ligrecextra, Ramilowski 2015, iTALK; putative; cytokine
5. IFNLR1 (Interferon lambda receptor 1): listed by CellCall (via LIANA), Cellinker (via LIANA), LIANA consensus
6. CD27 (CD27 antigen): listed by Cellinker (via LIANA), LIANA consensus
7. CD70 (CD70 antigen): listed by Cellinker (via LIANA), LIANA consensus
8. IFNAR2 (Interferon alpha/beta receptor 2): listed by NicheNet v1, Qiao 2014; predicted
9. CD28 (T-cell-specific surface glycoprotein CD28): listed by NicheNet v1; predicted
10. IL22RA1 (Interleukin-22 receptor subunit alpha-1): listed by NicheNet v1; predicted

Ligand: IL10
Protein name: Interleukin-10